# CMP-N-acetylneuraminate:beta-D-galactoside alpha-2,3-N-acetylneuraminyltransferase
KEGG reaction R04590

Equation:
CMP-N-acetylneuraminate + beta-D-Galactosyl-1,3-N-acetyl-alpha-D-galactosaminyl-R <=> CMP + alpha-N-Acetylneuraminyl-2,3-beta-D-galactosyl-1,3-N-acetyl-alpha-D-galactosaminyl-R

Compounds:
CMP (C00055, C9H14N3O8P)
CMP-N-acetylneuraminate (C00128, C20H31N4O16P)
beta-D-Galactosyl-1,3-N-acetyl-alpha-D-galactosaminyl-R (C04750, C14H24NO11R)
alpha-N-Acetylneuraminyl-2,3-beta-D-galactosyl-1,3-N-acetyl-alpha-D-galactosaminyl-R (C04901, C25H41N2O19R)

Substrate-product pairs:
CMP / CMP-N-acetylneuraminate (RC00009)
beta-D-Galactosyl-1,3-N-acetyl-alpha-D-galactosaminyl-R / alpha-N-Acetylneuraminyl-2,3-beta-D-galactosyl-1,3-N-acetyl-alpha-D-galactosaminyl-R (RC00077)

Enzymes:
2.4.99.5 Transferred to (EC 2.4.3.4)

Comment:
Same as: R05913

Cross-references:
RHEA: 21619
